Organism: Rhizorhabdus wittichii (strain DSM 6014 / CCUG 31198 / JCM 15750 / NBRC 105917 / EY 4224 / RW1) (Sphingomonas wittichii)

Member: Phosphatidylglycerol--prolipoprotein diacylglyceryl transferase, gene lgt (Swit_1231), UniProt A5V5N0, EC 2.5.1.145
  L-cysteinyl-[prolipoprotein] + a 1,2-diacyl-sn-glycero-3-phospho-(1'-sn-glycerol) = an S-1,2-diacyl-sn-glyceryl-L-cysteinyl-[prolipoprotein] + sn-glycerol 1-phosphate + H(+) [RHEA:56712]
  Location: Cell inner membrane; Multi-pass membrane protein
  Evidence for the pathway: by sequence model

Pathway: lipoprotein biosynthesis (diacylglyceryl transfer) (protein modification) in Rhizorhabdus wittichii (strain DSM 6014 / CCUG 31198 / JCM 15750 / NBRC 105917 / EY 4224 / RW1) (Sphingomonas wittichii).
